Adenosylhomocysteinase (gene AHCY, UniProt P23526, HMDBP00662, locus 20q11.22); also called AdoHcyase, S-adenosyl-L-homocysteine hydrolase

Organism: Homo sapiens
EC: 3.13.2.1
Location: Cytoplasm; Melanosome
General function: Involved in adenosylhomocysteinase activity
Specific function: Adenosylhomocysteine is a competitive inhibitor of S-adenosyl-L-methionine-dependent methyl transferase reactions; therefore adenosylhomocysteinase may play a key role in the control of methylations via regulation of the intracellular concentration of adenosylhomocysteine.
Domains: AdoHcyase (PF05221), AdoHcyase_NAD (PF00670)

Reactions
reaction R00192 (experimental data)
reaction R04936 (experimental data)

Pathways
Cystathionine Beta-Synthase Deficiency (SMP00177); Cysteine and methionine metabolism (map00270); Glycine N-methyltransferase Deficiency (SMP00222); Glycine, serine and threonine metabolism (map00260); Homocystinuria-megaloblastic anemia due to defect in cobalamin metabolism, cblG complementation type (SMP00570); Hypermethioninemia (SMP00341); L-homocysteine biosynthesis; Methionine Adenosyltransferase Deficiency (SMP00221); Methionine Metabolism (SMP00033); Methylenetetrahydrofolate Reductase Deficiency (MTHFRD) (SMP00340); S-Adenosylhomocysteine (SAH) Hydrolase Deficiency (SMP00214); Selenocompound metabolism (map00450)

Associated metabolites
NAD; S-Adenosylmethionine; Homocysteine; S-Adenosylhomocysteine; Adenosine; Water; Selenohomocysteine; Se-Adenosylselenohomocysteine; Isopropyl alcohol (PMID 17139284, 17016423); D-erythro-Eritadenine (PMID 17139284, 17016423, 10592235)

Gene Ontology
Biological process: cellular nitrogen compound metabolic process; xenobiotic metabolic process; methylation; one-carbon metabolic process; sulfur amino acid metabolic process
Cellular component: cytosol; melanosome
Function: catalytic activity; hydrolase activity; hydrolase activity, acting on ether bonds; trialkylsulfonium hydrolase activity; adenosylhomocysteinase activity
Molecular function: nucleotide binding; adenosylhomocysteinase activity
Process: metabolic process; cellular metabolic process; one-carbon metabolic process

References
PMID 14702039, PMID 15489334, PMID 19608861, PMID 11780052, PMID 17081065, PMID 2596825, PMID 7786017, PMID 2574561, PMID 7608178, PMID 9586999, PMID 12590576, PMID 15241484, PMID 15024124, PMID 16736098, PMID 19177456